1D-myo-inositol-1,2-cyclic-phosphate 2-inositolphosphohydrolase
KEGG reaction R03333

Equation:
D-myo-Inositol 1,2-cyclic phosphate + H2O <=> Inositol 1-phosphate

Compounds:
* H2O (C00001, H2O)
* Inositol 1-phosphate (C01177, C6H13O9P)
* D-myo-Inositol 1,2-cyclic phosphate (C04299, C6H11O8P)

Substrate-product pairs:
* Inositol 1-phosphate / D-myo-Inositol 1,2-cyclic phosphate (RC00296)

Enzymes:
* glycerophosphoinositol inositolphosphodiesterase (EC 3.1.4.43)
